Drug: Socazolimab (USAN)
KEGG drug D12344

Properties:
Formula: C6342H9842N1668O2011S44
Exact mass: 142952.6858
Mol weight: 143040.91
Type: Peptide Monoclonal antibody
Sequence: (Heavy chain) EVQLVESGAE VKKPGSSVKV SCKASGGTFS SYAISWVRQA PGQGLEWMGG IIPIFGTANY AQKFQGRVTI TADESTSTAY MELSSLRSED TAVYYCARAP YYYYYMDVWG QGTTVTVSSA STKGPSVFPL APSSKSTSGG TAALGCLVKD YFPEPVTVSW NSGALTSGVH TFPAVLQSSG LYSLSSVVTV PSSSLGTQTY ICNVNHKPSN TKVDKKVEPK SCDKTHTCPP CPAPELLGGP SVFLFPPKPK DTLMISRTPE VTCVVVDVSH EDPEVKFNWY VDGVEVHNAK TKPREEQYNS TYRVVSVLTV LHQDWLNGKE YKCKVSNKAL PAPIEKTISK AKGQPREPQV YTLPPSRDEL TKNQVSLTCL VKGFYPSDIA VEWESNGQPE NNYKTTPPVL DSDGSFFLYS KLTVDKSRWQ QGNVFSCSVM HEALHNHYTQ KSLSLSPGK (Light chain) QSALTQPASV SGSLGQSVTI SCTGSSSDVG SYNLVSWYQQ HPGKAPNLMI YDVSKRSGVS NRFSGSKSGN TASLTISGLQ AEDEADYYCS SYTGISTVVF GGGTKLTVLG QPKAAPSVTL FPPSSEELQA NKATLVCLIS DFYPGAVTVA WKADSSPVKA GVETTTPSKQ SNNKYAASSY LSLTPEQWKS HRSYSCQVTH EGSTVEKTVA PTECS (Disulfide bridge: H22-H96, H146-H202, H222-L214, H228-H'228, H231-H'231, H263-H323, H369-H427, H'22-H'96, H'146-H'202, H'222-L'214, H'263-H'323, H'369-H'427, L22-L89, L137-L196, L'22-L'89, L'137-L'196)

Efficacy:
Antineoplastic, Immune checkpoint inhibitor, Anti-PD-L1 antibody

Targets:
PDL1 (CD274)

Pathways of the targets:
Cell adhesion molecules (hsa04514)
PD-L1 expression and PD-1 checkpoint pathway in cancer (hsa05235)

Classification:
Target-based classification of drugs > Cell surface molecules and ligands > Other cell surface molecules > Immune checkpoints > PDL1 (CD274)

Cross-references:
CAS: 2305043-30-3
PubChem: 497620757
